Curated chemical-gene interactions, Comparative Toxicogenomics Database (part 2 of 2)
Organism: Sus scrofa

- ATG5 protein affects the reaction [the compound results in increased apoptotic process], in Kidney, Cell Line, Transformed (PMID 30287338)
- BECN1 protein affects the reaction [the compound results in increased apoptotic process], in Kidney, Cell Line, Transformed (PMID 30287338)
- Chloroquine promotes the reaction [the compound results in increased apoptotic process], in Kidney, Cell Line, Transformed (PMID 30287338)
- Decitabine inhibits the reaction [the compound results in increased apoptotic process], in Kidney, Cell Line (PMID 29080797)
- Decitabine inhibits the reaction [the compound results in increased apoptotic process], in Kidney, Epithelial Cells, Cell Line (PMID 30923867)
- Decitabine inhibits the reaction [the compound results in increased apoptotic process], in Pulmonary Alveoli, Macrophages, Cell Line, Transformed (PMID 30923867)
- the compound results in increased apoptotic process, in Pulmonary Alveoli, Macrophages, Cell Line (PMID 28528741)
- the compound results in increased apoptotic process, in Kidney, Cell Line (PMID 29080797)
- the compound results in increased apoptotic process, in Kidney, Cell Line, Transformed (PMID 30287338)
- the compound results in increased apoptotic process, in Kidney, Epithelial Cells, Cell Line (PMID 30923867)
- the compound results in increased apoptotic process, in Pulmonary Alveoli, Macrophages, Cell Line, Transformed (PMID 30923867)
- Panobinostat inhibits the reaction [the compound results in increased apoptotic process], in Kidney, Cell Line (PMID 29080797)
- STAT3 protein affects the reaction [the compound results in increased apoptotic process], in Kidney, Epithelial Cells, Cell Line (PMID 30923867)
- STAT3 protein affects the reaction [the compound results in increased apoptotic process], in Pulmonary Alveoli, Macrophages, Cell Line, Transformed (PMID 30923867)
- TLR4 protein affects the reaction [the compound results in increased apoptotic process], in Pulmonary Alveoli, Macrophages, Cell Line (PMID 28528741)
- the compound results in increased autophagosome assembly, in Kidney, Cell Line, Transformed (PMID 30287338)
- 3-methyladenine promotes the reaction [the compound results in decreased cell growth], in Kidney, Cell Line, Transformed (PMID 30287338)
- alpha-cyano-(3,4-dihydroxy)-N-benzylcinnamide inhibits the reaction [the compound results in decreased cell growth], in Kidney, Epithelial Cells, Cell Line (PMID 30923867)
- alpha-cyano-(3,4-dihydroxy)-N-benzylcinnamide inhibits the reaction [the compound results in decreased cell growth], in Pulmonary Alveoli, Macrophages, Cell Line, Transformed (PMID 30923867)
- ATG5 protein affects the reaction [the compound results in decreased cell growth], in Kidney, Cell Line, Transformed (PMID 30287338)
- BECN1 protein affects the reaction [the compound results in decreased cell growth], in Kidney, Cell Line, Transformed (PMID 30287338)
- Chloroquine promotes the reaction [the compound results in decreased cell growth], in Kidney, Cell Line, Transformed (PMID 30287338)
- Decitabine inhibits the reaction [the compound results in decreased cell growth], in Kidney, Epithelial Cells, Cell Line (PMID 30923867)
- Decitabine inhibits the reaction [the compound results in decreased cell growth], in Pulmonary Alveoli, Macrophages, Cell Line, Transformed (PMID 30923867)
- the compound results in decreased cell growth, in Kidney, Cell Line, Transformed (PMID 30287338)
- the compound results in decreased cell growth, in Kidney, Epithelial Cells, Cell Line (PMID 30923867)
- the compound results in decreased cell growth, in Pulmonary Alveoli, Macrophages, Cell Line, Transformed (PMID 30923867)
- STAT3 protein affects the reaction [the compound results in decreased cell growth], in Kidney, Epithelial Cells, Cell Line (PMID 30923867)
- STAT3 protein affects the reaction [the compound results in decreased cell growth], in Pulmonary Alveoli, Macrophages, Cell Line, Transformed (PMID 30923867)
- Acetylcysteine inhibits the reaction [the compound results in decreased cell population proliferation], in Pulmonary Alveoli, Macrophages, Cell Line (PMID 28528741)
- Decitabine inhibits the reaction [the compound results in decreased cell population proliferation], in Kidney, Cell Line (PMID 29080797)
- the compound results in decreased cell population proliferation, in Pulmonary Alveoli, Macrophages, Cell Line (PMID 28528741)
- the compound results in decreased cell population proliferation, in Kidney, Cell Line (PMID 29080797)
- TLR4 protein affects the reaction [the compound results in decreased cell population proliferation], in Pulmonary Alveoli, Macrophages, Cell Line (PMID 28528741)
- the compound results in decreased cellular metabolic process, in Ovary, Granulosa Cells, Cells, Cultured (PMID 32454083)
- the compound results in increased cellular response to DNA damage stimulus, in Ovary, Granulosa Cells, Cells, Cultured (PMID 32454083)
- [fumonisin B1 results in increased cellular response to mycotoxin] which results in increased susceptibility to the compound, in Kidney, Cell Line (PMID 33905761)
- [the compound results in increased negative regulation of mitotic cell cycle] which results in increased G2/M transition of mitotic cell cycle, in Ovary, Granulosa Cells, Cells, Cultured (PMID 32454083)
- Decitabine inhibits the reaction [the compound results in decreased glutathione biosynthetic process], in Kidney, Cell Line (PMID 29080797)
- the compound results in decreased glutathione biosynthetic process, in Kidney, Cell Line (PMID 29080797)
- Acetylcysteine inhibits the reaction [[fumonisin B1 co-treated with the compound] results in increased JNK cascade], in Kidney, Cell Line (PMID 33905761)
- [fumonisin B1 co-treated with the compound] results in increased JNK cascade, in Kidney, Cell Line (PMID 33905761)
- pyrazolanthrone inhibits the reaction [[fumonisin B1 co-treated with the compound] results in increased JNK cascade], in Kidney, Cell Line (PMID 33905761)
- 3-methyladenine promotes the reaction [the compound results in increased lactate dehydrogenase activity], in Kidney, Cell Line, Transformed (PMID 30287338)
- ATG5 protein affects the reaction [the compound results in increased lactate dehydrogenase activity], in Kidney, Cell Line, Transformed (PMID 30287338)
- BECN1 protein affects the reaction [the compound results in increased lactate dehydrogenase activity], in Kidney, Cell Line, Transformed (PMID 30287338)
- Chloroquine promotes the reaction [the compound results in increased lactate dehydrogenase activity], in Kidney, Cell Line, Transformed (PMID 30287338)
- Decitabine inhibits the reaction [the compound results in increased lactate dehydrogenase activity], in Kidney, Cell Line (PMID 29080797)
- the compound results in increased lactate dehydrogenase activity, in Kidney, Cell Line (PMID 29080797)
- the compound results in increased lactate dehydrogenase activity, in Kidney, Cell Line, Transformed (PMID 30287338)
- Panobinostat inhibits the reaction [the compound results in increased lactate dehydrogenase activity], in Kidney, Cell Line (PMID 29080797)
- fumonisin B1 promotes the reaction [the compound results in increased lipid oxidation], in Kidney, Cell Line (PMID 33905761)
- fumonisin B1 promotes the reaction [[the compound results in increased lipid oxidation] which results in increased abundance of Malondialdehyde], in Kidney, Cell Line (PMID 33905761)
- the compound promotes the reaction [fumonisin B1 results in increased lipid oxidation], in Kidney, Cell Line (PMID 33905761)
- the compound promotes the reaction [[fumonisin B1 results in increased lipid oxidation] which results in increased abundance of Malondialdehyde], in Kidney, Cell Line (PMID 33905761)
- the compound results in increased lipid oxidation, in Kidney, Cell Line (PMID 33905761)
- [the compound results in increased lipid oxidation] which results in increased abundance of Malondialdehyde, in Kidney, Cell Line (PMID 33905761)
- fumonisin B1 promotes the reaction [the compound results in increased negative regulation of cell population proliferation], in Kidney, Cell Line (PMID 33905761)
- the compound results in increased negative regulation of cell population proliferation, in Kidney, Cell Line (PMID 33905761)
- the compound results in increased negative regulation of feeding behavior (PMID 28699257)
- the compound results in increased negative regulation of mitotic cell cycle, in Ovary, Granulosa Cells, Cells, Cultured (PMID 32454083)
- fumonisin B1 promotes the reaction [the compound results in increased negative regulation of superoxide dismutase activity], in Kidney, Cell Line (PMID 33905761)
- the compound promotes the reaction [fumonisin B1 results in increased negative regulation of superoxide dismutase activity], in Kidney, Cell Line (PMID 33905761)
- the compound results in increased negative regulation of superoxide dismutase activity, in Kidney, Cell Line (PMID 33905761)
- the compound results in increased negative regulation of T cell homeostatic proliferation, in Blood (PMID 28699257)
- the compound results in increased negative regulation of T cell homeostatic proliferation, in Spleen (PMID 28699257)
- the compound results in decreased plasma membrane organization, in Kidney, Cell Line (PMID 29080797)
- Acetylcysteine inhibits the reaction [[fumonisin B1 co-treated with the compound] results in increased positive regulation of apoptotic process], in Kidney, Cell Line (PMID 33905761)
- [fumonisin B1 co-treated with the compound] results in increased positive regulation of apoptotic process, in Kidney, Cell Line (PMID 33905761)
- fumonisin B1 promotes the reaction [the compound results in increased positive regulation of apoptotic process], in Kidney, Cell Line (PMID 33905761)
- the compound promotes the reaction [fumonisin B1 results in increased positive regulation of apoptotic process], in Kidney, Cell Line (PMID 33905761)
- the compound results in increased positive regulation of apoptotic process, in Kidney, Cell Line (PMID 33905761)
- pyrazolanthrone inhibits the reaction [[fumonisin B1 co-treated with the compound] results in increased positive regulation of apoptotic process], in Kidney, Cell Line (PMID 33905761)
- the compound results in increased positive regulation of autophagy, in Spleen (PMID 28699257)
- the compound results in increased positive regulation of autophagy, in Kidney (PMID 28699257)
- fumonisin B1 promotes the reaction [the compound results in increased positive regulation of cytolysis], in Kidney, Cell Line (PMID 33905761)
- the compound results in increased positive regulation of cytolysis, in Kidney, Cell Line (PMID 33905761)
- the compound results in decreased positive regulation of multicellular organism growth (PMID 28699257)
- the compound results in increased positive regulation of NLRP3 inflammasome complex assembly, in Kidney, Epithelium, Cell Line (PMID 36281498)
- [the compound results in increased positive regulation of NLRP3 inflammasome complex assembly] which results in increased pyroptosis, in Kidney, Epithelium, Cell Line (PMID 36281498)
- the compound results in increased positive regulation of p38MAPK cascade, in Kidney (PMID 28699257)
- the compound results in increased positive regulation of p38MAPK cascade, in Spleen (PMID 28699257)
- Acetylcysteine inhibits the reaction [[fumonisin B1 co-treated with the compound] results in increased positive regulation of reactive oxygen species biosynthetic process], in Kidney, Cell Line (PMID 33905761)
- [fumonisin B1 co-treated with the compound] results in increased positive regulation of reactive oxygen species biosynthetic process, in Kidney, Cell Line (PMID 33905761)
- fumonisin B1 promotes the reaction [the compound results in increased positive regulation of reactive oxygen species biosynthetic process], in Kidney, Cell Line (PMID 33905761)
- the compound promotes the reaction [fumonisin B1 results in increased positive regulation of reactive oxygen species biosynthetic process], in Kidney, Cell Line (PMID 33905761)
- the compound results in increased positive regulation of reactive oxygen species biosynthetic process, in Kidney, Cell Line (PMID 33905761)
- the compound results in increased positive regulation of response to endoplasmic reticulum stress, in Spleen (PMID 28699257)
- the compound results in increased positive regulation of response to endoplasmic reticulum stress, in Kidney (PMID 28699257)
- the compound results in increased protein lipidation involved in autophagosome assembly, in Kidney (PMID 28699257)
- the compound results in increased protein lipidation involved in autophagosome assembly, in Spleen (PMID 28699257)
- the compound results in increased pyroptosis, in Kidney, Epithelium, Cell Line (PMID 36281498)
- Taurine inhibits the reaction [the compound results in increased pyroptosis], in Kidney, Epithelium, Cell Line (PMID 36281498)
- Acetylcysteine inhibits the reaction [the compound results in increased reactive oxygen species biosynthetic process], in Pulmonary Alveoli, Macrophages, Cell Line (PMID 28528741)
- Acetylcysteine inhibits the reaction [the compound results in increased reactive oxygen species biosynthetic process], in Kidney, Epithelium, Cell Line (PMID 36281498)
- Acetylcysteine inhibits the reaction [[the compound results in increased viral DNA genome replication] which results in increased reactive oxygen species biosynthetic process], in Kidney, Cell Line (PMID 30332612)
- Decitabine inhibits the reaction [the compound results in increased reactive oxygen species biosynthetic process], in Kidney, Cell Line (PMID 29080797)
- the compound results in increased reactive oxygen species biosynthetic process, in Pulmonary Alveoli, Macrophages, Cell Line (PMID 28528741)
- the compound results in increased reactive oxygen species biosynthetic process, in Kidney, Cell Line (PMID 29080797)
- the compound results in increased reactive oxygen species biosynthetic process, in Kidney, Epithelium, Cell Line (PMID 36281498)
- [the compound results in increased viral DNA genome replication] which results in increased reactive oxygen species biosynthetic process, in Kidney, Cell Line (PMID 30332612)
- Panobinostat inhibits the reaction [the compound results in increased reactive oxygen species biosynthetic process], in Kidney, Cell Line (PMID 29080797)
- Taurine inhibits the reaction [the compound results in increased reactive oxygen species biosynthetic process], in Kidney, Epithelium, Cell Line (PMID 36281498)
- Taurine inhibits the reaction [[the compound results in increased viral DNA genome replication] which results in increased reactive oxygen species biosynthetic process], in Kidney, Cell Line (PMID 30332612)
- fumonisin B1 promotes the reaction [the compound affects regulation of mitochondrial membrane potential], in Kidney, Cell Line, Mitochondria (PMID 36397609)
- the compound affects regulation of mitochondrial membrane potential, in Kidney, Cell Line, Mitochondria (PMID 36397609)
- the compound results in decreased regulation of response to oxidative stress, in Kidney (PMID 28699257)
- the compound results in decreased regulation of response to oxidative stress, in Spleen (PMID 28699257)
- [the compound results in decreased regulation of response to oxidative stress] which results in decreased abundance of Antioxidants, in Kidney (PMID 28699257)
- [the compound results in decreased regulation of response to oxidative stress] which results in decreased abundance of Antioxidants, in Spleen (PMID 28699257)
- 3-methyladenine inhibits the reaction [the compound results in increased viral DNA genome replication], in Kidney, Cell Line (PMID 30332612)
- 3-methyladenine inhibits the reaction [[the compound results in increased viral DNA genome replication] which results in increased expression of ATG5 protein], in Kidney, Cell Line (PMID 30332612)
- Acetylcysteine inhibits the reaction [the compound results in increased viral DNA genome replication], in Kidney, Cell Line (PMID 30332612)
- Acetylcysteine inhibits the reaction [[the compound results in increased viral DNA genome replication] which results in increased expression of ATG5 protein], in Kidney, Cell Line (PMID 30332612)
- AICA ribonucleotide inhibits the reaction [Taurine inhibits the reaction [the compound results in increased viral DNA genome replication]], in Kidney, Cell Line (PMID 30332612)
- AICA ribonucleotide inhibits the reaction [Taurine inhibits the reaction [[the compound results in increased viral DNA genome replication] which results in decreased phosphorylation of MTOR protein]], in Kidney, Cell Line (PMID 30332612)
- the compound results in increased viral DNA genome replication, in Kidney, Cell Line (PMID 30332612)
- [the compound results in increased viral DNA genome replication] which results in decreased phosphorylation of MTOR protein, in Kidney, Cell Line (PMID 30332612)
- [the compound results in increased viral DNA genome replication] which results in increased expression of ATG5 protein, in Kidney, Cell Line (PMID 30332612)
- Sirolimus inhibits the reaction [Taurine inhibits the reaction [[the compound results in increased viral DNA genome replication] which results in increased expression of ATG5 protein]], in Kidney, Cell Line (PMID 30332612)
- Taurine inhibits the reaction [the compound results in increased viral DNA genome replication], in Kidney, Cell Line (PMID 30332612)
- Taurine inhibits the reaction [[the compound results in increased viral DNA genome replication] which results in decreased phosphorylation of MTOR protein], in Kidney, Cell Line (PMID 30332612)
- Taurine inhibits the reaction [[the compound results in increased viral DNA genome replication] which results in increased expression of ATG5 protein], in Kidney, Cell Line (PMID 30332612)
- Acetylcysteine inhibits the reaction [the compound results in increased viral entry into host cell], in Kidney, Cell Line (PMID 30332612)
- AICA ribonucleotide inhibits the reaction [Taurine inhibits the reaction [the compound results in increased viral entry into host cell]], in Kidney, Cell Line (PMID 30332612)
- the compound results in increased viral entry into host cell, in Kidney, Cell Line (PMID 30332612)
- Taurine inhibits the reaction [the compound results in increased viral entry into host cell], in Kidney, Cell Line (PMID 30332612)

Compound: ochratoxin A (MeSH C025589)
